RHEA:40491: 1,2-di-(9Z)-octadecenoyl-sn-glycero-3-phospho-L-serine + H2O = 2-(9Z-octadecenoyl)-sn-glycero-3-phospho-L-serine + (9Z)-octadecenoate + H(+)

Left side:
- 1,2-di-(9Z)-octadecenoyl-sn-glycero-3-phospho-L-serine [1,2-dioleoyl-sn-glycero-3-phospho-L-serine(1−)]: CHEBI:74905; formula C42H77NO10P, charge -1; SMILES CCCCCCCC/C=C\CCCCCCCC(=O)OC[C@H](COP(=O)([O-])OC[C@H]([NH3+])C(=O)[O-])OC(=O)CCCCCCC/C=C\CCCCCCCC
- H2O [water]: CHEBI:15377; formula H2O, charge 0; SMILES O
Right side:
- 2-(9Z-octadecenoyl)-sn-glycero-3-phospho-L-serine [2-oleoyl-sn-glycero-3-phosphoserine(1−)]: CHEBI:77342; formula C24H45NO9P, charge -1; SMILES CCCCCCCC/C=C\CCCCCCCC(=O)O[C@H](CO)COP(=O)([O-])OC[C@H]([NH3+])C(=O)[O-]
- (9Z)-octadecenoate [oleate]: CHEBI:30823; formula C18H33O2, charge -1; SMILES CCCCCCCC/C=C\CCCCCCCC(=O)[O-]
- H(+) [hydron]: CHEBI:15378; formula H, charge 1; SMILES [H+]
Reaction SMILES (left to right): CCCCCCCC/C=C\CCCCCCCC(=O)OC[C@H](COP(=O)([O-])OC[C@H]([NH3+])C(=O)[O-])OC(=O)CCCCCCC/C=C\CCCCCCCC.[H]O[H]>>CCCCCCCC/C=C\CCCCCCCC(=O)O[C@H](CO)COP(=O)([O-])OC[C@H]([NH3+])C(=O)[O-].CCCCCCCC/C=C\CCCCCCCC(=O)[O-].[H+]
Status: approved, chemically balanced.

Enzymes curated in Swiss-Prot (6 proteins, 6 organisms):
- Homo sapiens (Human): PLA1A, Phospholipase A1 member A (Q53H76; physiological direction left-to-right; experimental; PMID:10196188)
- Rattus norvegicus (Rat): Pla1a, Phospholipase A1 member A (P97535; physiological direction left-to-right; experimental; PMID:8999922)
- Bos taurus (Bovine): PLA1A, Phospholipase A1 member A (Q5E9H0; physiological direction left-to-right; by similarity)
- Danio rerio (Zebrafish) (Brachydanio rerio): pla1a, Phospholipase A1 member A (Q6NYZ4; physiological direction left-to-right; by similarity)
- Mus musculus (Mouse): Pla1a, Phospholipase A1 member A (Q8VI78; physiological direction left-to-right; by similarity)
- Pongo abelii (Sumatran orangutan) (Pongo pygmaeus abelii): PLA1A, Phospholipase A1 member A (Q5RBQ5; physiological direction left-to-right; by similarity)

Literature: PMID:1531641
